Vitamin A Update: Forms, Sources, Kinetics, Detection, Function, Deficiency, Therapeutic Use and Toxicity
Vitamin A Update: Forms, Sources, Kinetics, Detection, Function, Deficiency, Therapeutic Use and Toxicity. Alejandro Carazo, et al. Nutrients. 2021 May;13(5):1703. PMC8157347, F3

β-carotene metabolizing pathways. Absorption in the intestinal lumen can happen through passive diffusion, or it can be mediated by the membrane proteins SCARB1 and CD36. Once in the enterocyte cytoplasm, there are two possible metabolization routes. Part A shows the most common metabolization pathway y, leading finally to the secretion of retinyl esters (RE) or β-carotene into the bloodstream associated with chylomicrons. On the right (part B), both metabolic pathways are illustrated, the common route and the alternative cleavage yielding apo-carotenal molecule. Both molecules have the same metabolic end product (all-trans-RA, ATRA). The thick arrows indicate the most common pathways, while the thin arrows indicate less common metabolizing routes. Abbreviations: SCARB1—scavenger receptor class B1; RAL—retinal; ROH–retinol; CD36—cluster of differentiation 36; ChM-β—carotene–chylomicron-β-carotene; ChM-RE—chylomicron-RE).

Automatic matches of the figure's words to Homo sapiens gene names (unchecked): CD36, SCARB1
